cis-37-C57oyl-ACP (cpd16927) in ModelSEED biochemistry

formula C68H131N2O9PRS, charge -1, mass 1183.0

Formed in:
- H2O + S-Adenosyl-L-methionine + cis-19-cis-37-C56oyl-ACP <=> S-Adenosyl-homocysteine + H+ + cis-37-C57oyl-ACP (rxn13490)
Consumed in:
- S-Adenosyl-L-methionine + cis-37-C57oyl-ACP <=> S-Adenosyl-homocysteine + H+ + cis-37-C58oyl-ACP (rxn13491)